EC 2.6.1.55: taurine-2-oxoglutarate transaminase (BRENDA)
Reaction: taurine + 2-oxoglutarate = 2-sulfoacetaldehyde + L-glutamate
Class: Transferases > Transferring nitrogenous groups > Transaminases
Synonyms: aminotransferase, taurine, taurine transaminase, taurine-alpha-ketoglutarate aminotransferase, taurine-glutamate transaminase, taurine:alpha-ketoglutarate aminotransferase
KEGG pathways: Propanoate metabolism; Taurine and hypotaurine metabolism; beta-Alanine metabolism
MetaCyc pathways: beta-alanine degradation I; beta-alanine degradation III; taurine degradation III

Toyama, S.; Misono, H.; Soda, K. Crystalline taurine: alpha-ketoglutarate aminotransferase from Achromobacter superficialis (1972), Biochem. Biophys. Res. Commun., 46, 1374-1379.
Organisms: Achromobacter superficialis
Substrates and products: 3-aminopropanesulfonate + 2-oxoglutarate -> 2-oxopropanesulfonate + L-glutamate; beta-alanine + 2-oxoglutarate -> 3-oxopropanoate + L-glutamate; DL-3-aminoisobutyrate + 2-oxoglutarate -> 2-methyl-3-oxopropanoate + L-glutamate; taurine + 2-oxoglutarate -> sulfoacetaldehyde + L-glutamate (no activity with pyruvate, phenylpyruvate, oxaloacetate)
Cofactors: pyridoxal 5'-phosphate (a pyridoxal phosphate protein); pyridoxal 5'-phosphate (4 mol of pyridoxal phosphate per mol of enzyme); pyridoxal 5'-phosphate (enzyme inactivated by treatment with ammonium sulfate is activated by incubation with pyridoxal 5'-phosphate at 45-60°C for about 10 min)
Specific activity: 5.19 µmol/min/mg
Molecular weight: 156000 Da (sedimentation equilibrium)
pH optimum: 8 (assay at)
Temperature optimum: 30 °C (assay at)
Purification: DEAE-cellulose, Sephadex G-150, hydroxylapatite, ammonium sulfate, Sephadex g-150, crystalization

Yonaha, K.; Toyama, S.; Soda, K. Taurine-glutamate transaminase (1985), Methods Enzymol., 113, 102-108.
Organisms: Achromobacter polymorph, Achromobacter polymorph KR B-88, Achromobacter superficialis, Achromobacter superficialis ICR-B-89
Protein: KR B-88 [Achromobacter polymorph, Achromobacter polymorph KR B-88]; ICR-B-89 [Achromobacter superficialis, Achromobacter superficialis ICR-B-89]
Substrates and products: 3-aminopropanesulfonate + 2-oxoglutarate -> 2-oxopropanesulfonate + L-glutamate [Achromobacter polymorph]; 3-aminopropanesulfonate + 2-oxoglutarate -> 2-oxopropanesulfonate + L-glutamate (43% of the activity with taurine) [Achromobacter superficialis]; 4-aminobutyrate + 2-oxoglutarate -> L-glutamate + acetaldehyde + sulfite (60% of the activity with taurine) [Achromobacter superficialis]; beta-alanine + 2-oxoglutarate -> 3-oxopropanoate + L-glutamate [Achromobacter polymorph, Achromobacter polymorph KR B-88]; beta-alanine + 2-oxoglutarate -> 3-oxopropanoate + L-glutamate (184% of the activity with taurine) [Achromobacter superficialis, Achromobacter superficialis ICR-B-89]; DL-3-aminobutyrate + 2-oxoglutarate -> 3-oxobutyrate + L-glutamate (14% of the activity with taurine) [Achromobacter superficialis]; DL-3-aminoisobutyrate + 2-oxoglutarate -> 2-methyl-3-oxopropanoate + L-glutamate [Achromobacter polymorph, Achromobacter polymorph KR B-88]; DL-3-aminoisobutyrate + 2-oxoglutarate -> 2-methyl-3-oxopropanoate + L-glutamate (208% of the activity with taurine) [Achromobacter superficialis, Achromobacter superficialis ICR-B-89]; hypotaurine + 2-oxoglutarate -> 2-oxoethanesulfinic acid + L-glutamate [Achromobacter polymorph, Achromobacter polymorph KR B-88]; hypotaurine + 2-oxoglutarate -> 2-oxoethanesulfinic acid + L-glutamate (601% of the activity with taurine) [Achromobacter superficialis]; taurine + 2-oxoglutarate <=> sulfoacetaldehyde + L-glutamate (no activity with aminomethanesulfonate, glycine, 5-aminopentanoate and amines) [Achromobacter superficialis, Achromobacter superficialis ICR-B-89]; taurine + 2-oxoglutarate <=> sulfoacetaldehyde + L-glutamate (no activity with L- and D-amino acids) [Achromobacter polymorph, Achromobacter superficialis, Achromobacter polymorph KR B-88, Achromobacter superficialis ICR-B-89]; taurine + 2-oxoglutarate <=> sulfoacetaldehyde + L-glutamate (no activity with pyruvate, phenylpyruvate, oxaloacetate) [Achromobacter polymorph, Achromobacter superficialis, Achromobacter polymorph KR B-88, Achromobacter superficialis ICR-B-89]
Cofactors: pyridoxal 5'-phosphate (Km: 0.005 mM) [Achromobacter superficialis]; pyridoxal 5'-phosphate (a pyridoxal phosphate protein) [Achromobacter polymorph, Achromobacter superficialis]
Inhibitors (-): 3-Methyl-2-benzothiazolone hydrazone hydrochloride (weak inhibition) [Achromobacter superficialis]; D-cycloserine (0.5 mM; 20% inhibition) [Achromobacter superficialis]; HgCl2 [Achromobacter superficialis]; hydroxylamine [Achromobacter superficialis]; L-Cycloserine [Achromobacter superficialis]; not inhibited by p-chloromercuribenzoate, monoiodoacetic acid, D-penicillamine, L-penicillamine and EDTA [Achromobacter superficialis]; phenylhydrazine (0.5 mM, 17% inhibition) [Achromobacter superficialis]; Semicarbazide (0.5 mM, 21% inhibition) [Achromobacter superficialis]
KM: 11 mM for 2-oxoglutarate (pH 8.0, 37°C, cosubstrate DL-3-aminoisobutyrate) [Achromobacter superficialis]; 12 mM for taurine (pH 8.0, 37°C) [Achromobacter superficialis]; 16 mM for Hypotaurine (pH 8.0, 37°C) [Achromobacter superficialis]; 17 mM for beta-Alanine (pH 8.0, 37°C) [Achromobacter superficialis]
Specific activity: 0.519 µmol/min/mg [Achromobacter superficialis]
Molecular weight: 156000 Da (sedimentation equilibrium) [Achromobacter superficialis]
pH optimum: 7.8-8 [Achromobacter superficialis]
Temperature optimum: 60 °C [Achromobacter superficialis]
Stability: treatment with ammonium sulfate during purification leads to a significant loss of activity [Achromobacter superficialis]
Storage: 0-5°C, crystalline enzyme in 10 mM potassium phosphate buffer, pH 7.0, 60% saturation of ammonium sulfate, 100 mM pyridoxal 5'-phosphate, 0.01% 2-mercaptoethanol, several months, no loss of activity [Achromobacter superficialis]
Crystal structure: ammonium sulfate at pH 7.0-7.6, crystals appear after 2-3 days [Achromobacter superficialis]

Toyama, S.; Misono, H.; Soda, K. Properties of taurine: alpha-ketoglutarate aminotransferase of Achromobacter superficialis. Inactivation and reactivation of enzyme (1978), Biochim. Biophys. Acta, 523, 75-81.
Organisms: Achromobacter superficialis
Substrates and products: 3-aminopropanesulfonate + 2-oxoglutarate -> 2-oxopropanesulfonate + L-glutamate (43% of the activity with taurine); 4-aminobutyrate + 2-oxoglutarate -> L-glutamate + acetaldehyde + sulfite (60% of the activity with taurine); beta-alanine + 2-oxoglutarate -> 3-oxopropanoate + L-glutamate; DL-3-aminobutyrate + 2-oxoglutarate -> 3-oxobutyrate + L-glutamate (14% of the activity with taurine); DL-3-aminoisobutyrate + 2-oxoglutarate -> 2-methyl-3-oxopropanoate + L-glutamate; hypotaurine + 2-oxoglutarate -> 2-oxoethanesulfinic acid + L-glutamate (601% of the activity with taurine); taurine + 2-oxoglutarate -> sulfoacetaldehyde + L-glutamate (no activity with pyruvate, phenylpyruvate, oxaloacetate)
Cofactors: pyridoxal 5'-phosphate (Km: 0.005 mM); pyridoxal 5'-phosphate (4 mol of pyridoxal phosphate per mol of enzyme); pyridoxal 5'-phosphate (enzyme inactivated by treatment with ammonium sulfate is activated by incubation with pyridoxal 5'-phosphate at 45-60°C for about 10 min)
Inhibitors (-): 3-Methyl-2-benzothiazolone hydrazone hydrochloride (weak inhibition); D-cycloserine (0.5 mM; 20% inhibition); HgCl2 (0.1 mM, 98% inhibition); hydroxylamine (0.5 mM, complete inhibition); L-Cycloserine (0.5 mM, 97% inhibition); not inhibited by p-chloromercuribenzoate, monoiodoacetic acid, D-penicillamine, L-penicillamine and EDTA; phenylhydrazine (0.5 mM, 17% inhibition); Semicarbazide (0.5 mM, 21% inhibition)
KM: 11 mM for 2-oxoglutarate (pH 8.0, 37°C, cosubstrate DL-3-aminoisobutyrate); 12 mM for taurine; 16 mM for Hypotaurine; 17 mM for beta-Alanine
pH optimum: 7.8-8
pH stability: 6-9 (60°C, 10 min, stable)
Thermal stability: 60 °C (pH 6.0-9.0, 10 min, stable)
Storage: 0-5°C, crystalline enzyme in 10 mM potassium phosphate buffer, pH 7.0, 60% saturation of ammonium sulfate, 100 mM pyridoxal 5'-phosphate, 0.01% 2-mercaptoethanol, several months, no loss of activity

Toyama, S.; Soda, K. Occurrence of taurine: alpha-ketoglutarate aminotransferase in bacterial extracts (1972), J. Bacteriol., 109, 533-538.
Organisms: Achromobacter polymorph, Achromobacter polymorph KR B-88, Achromobacter superficialis
Protein: KR B-88 [Achromobacter polymorph, Achromobacter polymorph KR B-88]
Substrates and products: taurine + 2-oxoglutarate <=> sulfoacetaldehyde + L-glutamate [Achromobacter polymorph, Achromobacter superficialis, Achromobacter polymorph KR B-88]

Tanaka, H.; Toyama, S.; Tsukahara, H.; Soda, K. Transamination of hypotaurine by taurine:alpha-ketoglutarate aminotransferase (1974), FEBS Lett., 45, 111-113.
Organisms: Achromobacter superficialis
Substrates and products: hypotaurine + 2-oxoglutarate -> 2-oxoethanesulfinic acid + L-glutamate (6 times the rate of taurin transamination)
Temperature optimum: 30 °C (assay at)

Li, M.; Wei, Y.; Yin, J.; Lin, L.; Zhou, Y.; Hua, G.; Cao, P.; Ang, E.L.; Zhao, H.; Yuchi, Z.; Zhang, Y. Biochemical and structural investigation of taurine 2-oxoglutarate aminotransferase from Bifidobacterium kashiwanohense (2019), Biochem. J., 476, 1605-1619 .
Organisms: Bifidobacterium catenulatum subsp. kashiwanohense, Bifidobacterium catenulatum subsp. kashiwanohense PV20-2
Protein: A0A0A7I435 (isolated from human infant feces) [Bifidobacterium catenulatum subsp. kashiwanohense, Bifidobacterium catenulatum subsp. kashiwanohense PV20-2]
Natural substrates and products: taurine + 2-oxoglutarate -> 2-sulfoacetaldehyde + L-glutamate (2-oxoglutarate is the physiological acceptor) [Bifidobacterium catenulatum subsp. kashiwanohense, Bifidobacterium catenulatum subsp. kashiwanohense PV20-2]
Substrates and products: in the enzyme complex crystal structure, two glutamate molecules are bound in sites near the predicted active site and they may occupy a path for substrate entry and product release [Bifidobacterium catenulatum subsp. kashiwanohense, Bifidobacterium catenulatum subsp. kashiwanohense PV20-2]; taurine + 2-oxoglutarate -> 2-sulfoacetaldehyde + L-glutamate (the enzyme BkToa from Bifidobacterium kashiwanohense shows high specificity for 2-oxoglutarate as the amine acceptor, pyruvate does not function as acceptor) [Bifidobacterium catenulatum subsp. kashiwanohense, Bifidobacterium catenulatum subsp. kashiwanohense PV20-2]
Cofactors: pyridoxal 5'-phosphate (each monomer of the homodimeric enzyme exhibits a typical type I PLP-enzyme fold and conserved PLP-coordinating residues interacting with the pyridoxal 5'-phosphate (PLP) molecule, binding structure in the active site, modelling, overview) [Bifidobacterium catenulatum subsp. kashiwanohense]
Inhibitors (-): taurine-PLP aldimine (induced fit docking modelling. Lys279, a key residue in the pocket, is the receptor box center) [Bifidobacterium catenulatum subsp. kashiwanohense]
KM: 1.1 mM for taurine (pH 7.2, 37°C, recombinant enzyme) [Bifidobacterium catenulatum subsp. kashiwanohense]; 1.8 mM for 2-oxoglutarate (pH 7.2, 37°C, recombinant enzyme) [Bifidobacterium catenulatum subsp. kashiwanohense]
kcat: 3.7 s-1 for 2-oxoglutarate (pH 7.2, 37°C, recombinant enzyme) [Bifidobacterium catenulatum subsp. kashiwanohense]; 3.7 s-1 for taurine (pH 7.2, 37°C, recombinant enzyme) [Bifidobacterium catenulatum subsp. kashiwanohense]
kcat/KM: 2.06 mM-1 s-1 for 2-oxoglutarate (pH 7.2, 37°C, recombinant enzyme) [Bifidobacterium catenulatum subsp. kashiwanohense]; 3.36 mM-1 s-1 for taurine (pH 7.2, 37°C, recombinant enzyme) [Bifidobacterium catenulatum subsp. kashiwanohense]
Function: evolution (sequence comparisons and phylogenetic analysis of taurine:oxoglutarate aminotransferases and taurine:pyruvate aminotransferases, overview) [Bifidobacterium catenulatum subsp. kashiwanohense]; metabolism (BkToa is part of a gene cluster putatively involved in taurine nitrogen assimilation. In this pathway, isothionate is formed by a sulfoacetaldehyde reductase TauF, a member of the metal-dependent alcohol dehydrogenase family) [Bifidobacterium catenulatum subsp. kashiwanohense]; molecular docking reveals a role for active site residues Trp21 and Arg156, conserved in Toa enzymes, in interacting with the sulfonate group of taurine [Bifidobacterium catenulatum subsp. kashiwanohense]; physiological function (taurine is thought to serve as a source of carbon, nitrogen and sulfur for certain gut bacteria, particularly for strict anaerobes residing in the nutrient-poor environment of the distal gut. Taurine aminotransferases catalyze the first step in taurine catabolism in many taurine-degrading bacteria and play an important role in bacterial taurine metabolism in the mammalian gut) [Bifidobacterium catenulatum subsp. kashiwanohense]
Variants: D154A (site-directed mutagenesis) [Bifidobacterium catenulatum subsp. kashiwanohense]; R156A (site-directed mutagenesis) [Bifidobacterium catenulatum subsp. kashiwanohense]; W21A (site-directed mutagenesis) [Bifidobacterium catenulatum subsp. kashiwanohense]
Subunits: homodimer (2 * 49600, about, sequence calculation) [Bifidobacterium catenulatum subsp. kashiwanohense]; each monomer exhibits a typical type I PLP-enzyme fold and conserved PLP-coordinating residues interacting with the pyridoxal 5'-phosphate (PLP) molecule [Bifidobacterium catenulatum subsp. kashiwanohense]
Molecular weight: 109700 Da (recombinant enzyme, gel filtration) [Bifidobacterium catenulatum subsp. kashiwanohense]
pH optimum: 8 [Bifidobacterium catenulatum subsp. kashiwanohense]
Temperature optimum: 22 °C (assay at room temperature) [Bifidobacterium catenulatum subsp. kashiwanohense]; 35 °C (coupled assay with glutamate dehydrogenase/alanine dehydrogenase) [Bifidobacterium catenulatum subsp. kashiwanohense]
Crystal structure: enzyme in complex with pyridoxal 5'-phosphate and glutamate, hanging-drop vapor diffusion method, mixing of 15 mg/ml protein solution with reservoir solution containing 0.1 M MES, pH 5.0, 0.2 M ammonium chloride, 20% w/v PEG 6000, 0.5 mM PLP, and 100 mM glutamate, X-ray diffraction structure determination and analysis at 2.7 A resolution [Bifidobacterium catenulatum subsp. kashiwanohense]
Cloning: gene AH68_00255, sequence comparisons and phylogenetic analysis, recombinant expression of His6-tagged enzyme in Escherichia coli strain BL21(DE3) [Bifidobacterium catenulatum subsp. kashiwanohense]
Purification: recombinant His6-tagged enzyme from Escherichia coli strain BL21(DE3) by nickel affinity chromatography, the tag is cleaved off by TEV protease, followed by another step of nickel affinity chromatography, dialysis, and anion exchange chromatography [Bifidobacterium catenulatum subsp. kashiwanohense]
Names used: BkToa [Bifidobacterium catenulatum subsp. kashiwanohense]; taurine:2-oxoglutarate aminotransferase [Bifidobacterium catenulatum subsp. kashiwanohense]